Negative feedback regulation of FGF8 signaling by Sprouty2 (Mouse) ( FGF signaling pathway )

Organism: Mus musculus
Source: INOH (Pathway Commons 12) IEV_0003338

PMID: 16111545

Steps in order:

(1) Phosphorylation
Equation: Sprouty2 (Spry2) → Sprouty2_p (Spry2) {phosphorylated at 55}
Compartment: plasma membrane (extrinsic to internal side of plasma membrane)
Enzyme or catalyst: FGFR1 [integral component of plasma membrane]
PMID: 12402043
Leads to: step 2

(2) Binding
Equation: Grb2:Sos {form 1} + Sprouty2_p (Spry2) {phosphorylated at 55} → Grb2:Sprouty2
Compartment: plasma membrane (extrinsic to internal side of plasma membrane)
Where:
  Grb2:Sos {form 1} = complex of Sos, Grb2
  Sos: any of SOS1, SOS2
  Grb2:Sprouty2 = complex of Grb2:Sos {form 1}, Sprouty2_p (Spry2) {phosphorylated at 55}
PMID: 12402043

Members (3): Fgfr1, Grb2, Spry2
Homo sapiens genes: SOS1, SOS2